A lipid-related gene of Drosophila melanogaster (LIPID MAPS Proteome Database).

Catalytic Activity: Pyruvate + [dihydrolipoyllysine-residue acetyltransferase] lipoyllysine = [dihydrolipoyllysine-residue acetyltransferase] S-acetyldihydrolipoyllysine + CO(2).
Cofactor: Note=Thiamine pyrophosphate. ;
Function: The pyruvate dehydrogenase complex catalyzes the overall conversion of pyruvate to acetyl-CoA and CO(2).
GO function: pyruvate dehydrogenase (acetyl-transferring) activity (IEA)
GO process: glycolytic process (IEA)
GO component: mitochondrion (IDA)
Domains: Dehydrogenase, E1 component; Pyruvate dehydrogenase (acetyl-transferring) E1 component, alpha subunit, subgroup y; Thiamin diphosphate-binding fold

The entry described above is l(1)G0334, lethal (1) G0334 (Drosophila melanogaster).